# Lentiginosine
KEGG compound C10155

Properties
* Formula: C8H15NO2
* Exact mass: 157.1103
* Mol weight: 157.21

Classification
* Phytochemical compounds > Alkaloids > Alkaloids derived from lysine > Indolizidine alkaloids

Cross-references
* CAS: 125279-72-3
* PubChem: 12341
* ChEBI: 6409
* KNApSAcK: C00002050
* J-GLOBAL: J634.792D
